Functional roles, each with the reactions it catalyses.

Aerobic cobaltochelatase CobS subunit (EC 6.6.1.2)
  rxn10476: H2O + ATP + Co2+ + Hydrogenobyrinate diamide <=> ADP + Phosphate + 2 H+ + Cob(II)yrinate diamide
Aerobic cobaltochelatase CobT subunit (EC 6.6.1.2)
  rxn10476: H2O + ATP + Co2+ + Hydrogenobyrinate diamide <=> ADP + Phosphate + 2 H+ + Cob(II)yrinate diamide

The SEED subsystem above is Conenzyme B12 related Hypothetical: Clusters with cobST.
Class: Clustering-based subsystems > Clustering-based subsystems